Candidate Homo sapiens genes, from OCR of the figure and alias matching: PCK1, DLAT, PDHA1, DLD, PC, CS, ACLY, MDH1, FH, IDH3A, SDHA, SUCLG2, DLST, OGDH

Caption: Expression of orthologs annotated for the Kyoto Encyclopedia of Genes and Genomes (KEGG) tricarboxylic acid cycle (ko00020) pathway present in pleural ventral caudal sensory neuron (PVC) expression clusters with decreasing trend (P4 and P5). Each node of the pathway diagram represents an ortholog assigned to an Aplysia californica transcript. Nodes are divided into seven colored sections, from left to right, ages 6 to 12 months. Node sections are colored according to their mean centered and variance scaled expression, together representing the expression trends of each node across the aging process. Nodes that are not colored were absent from the gene sets of expression clusters P4 and P5. Pathway enrichment suggests decreased oxidation of acetyl-CoA in these neurons with increasing age.
Paper: Changes in Metabolism and Proteostasis Drive Aging Phenotype in Aplysia californica Sensory Neurons. Nicholas S. Kron, et al. Front Aging Neurosci. 2020;12:573764. PMC7522570, FIGURE 9
Pathway figure: Expression of orthologs annotated for the Kyoto Encyclopedia of Genes and Genomes (KEGG) tricarboxylic acid cycle (ko00020) pathway present in pleural ventral caudal sensory neuron (PVC) expression clusters with decreasing trend (P4 and P5)
